Pathway: hydrogen sulfide biosynthesis
Organism: Entamoeba histolytica (strain ATCC 30459 / HM-1:IMSS / ABRM)

Class: Sulfur metabolism

Sub-pathway: sulfite from sulfate
Step 1 of 3: Sulfate adenylyltransferase, gene AS, UniProt O76156, EC 2.7.7.4
  sulfate + ATP + H(+) => adenosine 5'-phosphosulfate + diphosphate [RHEA:18133] PMID:9920405, PMID:19995967
  Location: Mitosome
  Evidence for the pathway: curator inference (PMID:19995967)
